L-valine biosynthesis in Bacillus cereus (strain ATCC 10987 / NRS 248)

Class: Amino-acid biosynthesis

Sub-pathway: L-valine from pyruvate
Step 2 of 4: Ketol-acid reductoisomerase (NADP(+)) 1, gene ilvC1 (BCE_1519), UniProt Q73BA1, EC 1.1.1.86
  (2R)-2,3-dihydroxy-3-methylbutanoate + NADP(+) = (2S)-2-acetolactate + NADPH + H(+) [RHEA:22068]
  (2R,3R)-2,3-dihydroxy-3-methylpentanoate + NADP(+) = (S)-2-ethyl-2-hydroxy-3-oxobutanoate + NADPH + H(+) [RHEA:13493]
  Cofactors: Mg(2+)
  Evidence for the pathway: by sequence model
Step 2 of 4: Ketol-acid reductoisomerase (NADP(+)) 2, gene ilvC2 (BCE_1936), UniProt Q73A47, EC 1.1.1.86
  (2R)-2,3-dihydroxy-3-methylbutanoate + NADP(+) = (2S)-2-acetolactate + NADPH + H(+) [RHEA:22068]
  (2R,3R)-2,3-dihydroxy-3-methylpentanoate + NADP(+) = (S)-2-ethyl-2-hydroxy-3-oxobutanoate + NADPH + H(+) [RHEA:13493]
  Cofactors: Mg(2+)
  Evidence for the pathway: by sequence model
Step 3 of 4: Dihydroxy-acid dehydratase, gene ilvD (BCE_1937), UniProt Q9XBI3, EC 4.2.1.9
  (2R)-2,3-dihydroxy-3-methylbutanoate => 3-methyl-2-oxobutanoate + H2O [RHEA:24809]
  (2R,3R)-2,3-dihydroxy-3-methylpentanoate => (S)-3-methyl-2-oxopentanoate + H2O [RHEA:27694]
  Cofactors: [2Fe-2S] cluster, Mg(2+)
  Evidence for the pathway: by sequence model
